a short-chain fatty aldehyde + NADP(+) + H2O = a short-chain fatty acid + NADPH + 2 H(+)
Rhea reaction RHEA:76967

Left side:
- a short-chain fatty aldehyde [short-chain fatty aldehyde]: CHEBI:188447; formula CHOR, charge 0; SMILES *C=O
- NADP(+) [NADP(3−)]: CHEBI:58349; formula C21H25N7O17P3, charge -3; SMILES NC(=O)c1ccc[n+]([C@@H]2O[C@H](COP(=O)([O-])OP(=O)([O-])OC[C@H]3O[C@@H](n4cnc5c(N)ncnc54)[C@H](OP(=O)([O-])[O-])[C@@H]3O)[C@@H](O)[C@H]2O)c1
- H2O [water]: CHEBI:15377; formula H2O, charge 0; SMILES O
Right side:
- a short-chain fatty acid [short-chain fatty acid anion]: CHEBI:58951; formula CO2R, charge -1; SMILES *C(=O)[O-]
- NADPH [NADPH(4−)]: CHEBI:57783; formula C21H26N7O17P3, charge -4; SMILES NC(=O)C1=CN([C@@H]2O[C@H](COP(=O)([O-])OP(=O)([O-])OC[C@H]3O[C@@H](n4cnc5c(N)ncnc54)[C@H](OP(=O)([O-])[O-])[C@@H]3O)[C@@H](O)[C@H]2O)C=CC1
- 2 x H(+) [hydron]: CHEBI:15378; formula H, charge 1; SMILES [H+]
Reaction SMILES (left to right): *C([H])=O.NC(=O)C1=CC=C[N+]([C@@H]2O[C@H](COP(=O)([O-])OP(=O)([O-])OC[C@H]3O[C@@H](N4C=NC5=C4N=CN=C5N)[C@H](OP(=O)([O-])[O-])[C@@H]3O)[C@@H](O)[C@H]2O)=C1.[H]O[H]>>*C(=O)[O-].NC(=O)C1=CN([C@@H]2O[C@H](COP(=O)([O-])OP(=O)([O-])OC[C@H]3O[C@@H](N4C=NC5=C4N=CN=C5N)[C@H](OP(=O)([O-])[O-])[C@@H]3O)[C@@H](O)[C@H]2O)C=CC1.[H+].[H+]
Status: approved, chemically balanced.
Gene Ontology function: GO:0033721 aldehyde dehydrogenase (NADP+) activity
Specific form of: a fatty aldehyde + NADP(+) + H2O = a fatty acid + NADPH + 2 H(+) (RHEA:80823)
General form of 5 reaction(s):
- propanal + NADP(+) + H2O = propanoate + NADPH + 2 H(+) (RHEA:27918)
- 3-hydroxypropanal + NADP(+) + H2O = 3-hydroxypropanoate + NADPH + 2 H(+) (RHEA:59428)
- 3-methylbutanal + NADP(+) + H2O = 3-methylbutanoate + NADPH + 2 H(+) (RHEA:76651)
- butanal + NADP(+) + H2O = butanoate + NADPH + 2 H(+) (RHEA:76659)
- pentanal + NADP(+) + H2O = pentanoate + NADPH + 2 H(+) (RHEA:76663)
